Organism: Caenorhabditis elegans

Member: Probable ADP-dependent glucokinase, gene C50D2.7, UniProt Q86S40, EC 2.7.1.147
  D-glucose + ADP = D-glucose 6-phosphate + AMP + H(+) [RHEA:11460]
  Cofactors: Mg(2+)
  Location: Secreted
  Evidence for the pathway: by sequence model

Sub-pathway: D-glyceraldehyde 3-phosphate and glycerone phosphate from D-glucose
Step 3 of 4: ATP-dependent 6-phosphofructokinase 1, gene pfk-1.1, UniProt Q9TZL8, EC 2.7.1.11
  beta-D-fructose 6-phosphate + ATP = beta-D-fructose 1,6-bisphosphate + ADP + H(+) [RHEA:16109]
  Cofactors: Mg(2+)
  Regulation: Allosterically activated by ADP, AMP, or fructose 2,6-bisphosphate, and allosterically inhibited by ATP or citrate.
  Location: Cytoplasm
  Evidence for the pathway: by sequence model
Step 3 of 4: ATP-dependent 6-phosphofructokinase 2, gene pfk-1.2, UniProt Q27483, EC 2.7.1.11
  beta-D-fructose 6-phosphate + ATP = beta-D-fructose 1,6-bisphosphate + ADP + H(+) [RHEA:16109]
  Cofactors: Mg(2+)
  Regulation: Allosterically activated by ADP, AMP, or fructose 2,6-bisphosphate, and allosterically inhibited by ATP or citrate.
  Location: Cytoplasm
  Evidence for the pathway: by similarity
Step 4 of 4: Fructose-bisphosphate aldolase 1, gene aldo-1, UniProt P54216, EC 4.1.2.13
  beta-D-fructose 1,6-bisphosphate => D-glyceraldehyde 3-phosphate + dihydroxyacetone phosphate [RHEA:14729] PMID:9056253
  Function: May be involved in the metabolism of fructose-bisphosphate (beta-D-fructose 1,6-bisphosphate) and of fructose 1-phosphate.
Step 4 of 4: Fructose-bisphosphate aldolase 2, gene aldo-2, UniProt P46563, EC 4.1.2.13
  beta-D-fructose 1,6-bisphosphate = D-glyceraldehyde 3-phosphate + dihydroxyacetone phosphate [RHEA:14729]

Sub-pathway: D-glyceraldehyde 3-phosphate from glycerone phosphate
Step 1 of 1: Triosephosphate isomerase, gene tpi-1, UniProt Q10657, EC 5.3.1.1, 4.2.3.3
  D-glyceraldehyde 3-phosphate = dihydroxyacetone phosphate [RHEA:18585]
  dihydroxyacetone phosphate = methylglyoxal + phosphate [RHEA:17937]
  Location: Cytoplasm
  Function: Triosephosphate isomerase is an extremely efficient metabolic enzyme that catalyzes the interconversion between dihydroxyacetone phosphate (DHAP) and D-glyceraldehyde-3-phosphate (G3P) in glycolysis and gluconeogenesis.
  Function: It is also responsible for the non-negligible production of methylglyoxal a reactive cytotoxic side-product that modifies and can alter proteins, DNA and lipids.
  Evidence for the pathway: by sequence model

Sub-pathway: pyruvate from D-glyceraldehyde 3-phosphate
Step 1 of 5: Glyceraldehyde-3-phosphate dehydrogenase 1, gene gpd-1, UniProt P04970, EC 1.2.1.12
  D-glyceraldehyde 3-phosphate + phosphate + NAD(+) = (2R)-3-phospho-glyceroyl phosphate + NADH + H(+) [RHEA:10300]
  Location: Cytoplasm
Step 1 of 5: Glyceraldehyde-3-phosphate dehydrogenase 2, gene gpd-2, UniProt P17329, EC 1.2.1.12
  D-glyceraldehyde 3-phosphate + phosphate + NAD(+) = (2R)-3-phospho-glyceroyl phosphate + NADH + H(+) [RHEA:10300]
  Location: Cytoplasm
Step 1 of 5: Glyceraldehyde-3-phosphate dehydrogenase 3, gene gpd-3, UniProt P17330, EC 1.2.1.12
  D-glyceraldehyde 3-phosphate + phosphate + NAD(+) = (2R)-3-phospho-glyceroyl phosphate + NADH + H(+) [RHEA:10300]
  Location: Cytoplasm
Step 1 of 5: Glyceraldehyde-3-phosphate dehydrogenase 4, gene gpd-4, UniProt P17331, EC 1.2.1.12
  D-glyceraldehyde 3-phosphate + phosphate + NAD(+) = (2R)-3-phospho-glyceroyl phosphate + NADH + H(+) [RHEA:10300]
  Location: Cytoplasm
Step 2 of 5: Probable phosphoglycerate kinase, gene pgk-1, UniProt P91427, EC 2.7.2.3
  (2R)-3-phosphoglycerate + ATP = (2R)-3-phospho-glyceroyl phosphate + ADP [RHEA:14801]
  Cofactors: Mg(2+)
  Location: Cytoplasm
Step 3 of 5: 2,3-bisphosphoglycerate-independent phosphoglycerate mutase, gene ipgm-1, UniProt G5EFZ1, EC 5.4.2.12
  (2R)-2-phosphoglycerate = (2R)-3-phosphoglycerate [RHEA:15901] PMID:15234973, PMID:17897734
  Cofactors: Mg(2+), Mn(2+)
  Regulation: Activity is not affected by 2,3-bisphosphoglycerate.
  Evidence for the pathway: curator inference (PMID:15234973)
Step 4 of 5: Enolase, gene enol-1, UniProt Q27527, EC 4.2.1.11
  (2R)-2-phosphoglycerate = phosphoenolpyruvate + H2O [RHEA:10164]
  Cofactors: Mg(2+)
  Location: Cytoplasm
  Evidence for the pathway: by similarity

Pathway: glycolysis (carbohydrate degradation) in Caenorhabditis elegans.
